# complement receptor type 2
KEGG ortholog K04012
Symbol: CR2, CD21

Pathways:
  Complement and coagulation cascades (map04610)
  Hematopoietic cell lineage (map04640)
  B cell receptor signaling pathway (map04662)
  Epstein-Barr virus infection (map05169)

Diseases:
  Systemic lupus erythematosus (H00080)
  Common variable immunodeficiency (H00088)

Functional classification:
  KEGG Orthology (KO) > Brite Hierarchies > Protein families: signaling and cellular processes > CD molecules
  CD molecules > Proteins

Genes in model organisms:
  Homo sapiens (human): CR2
  Mus musculus (house mouse): Cr2
  Rattus norvegicus (rat): Cr2

References:
  Fujisaku A et al. Genomic organization and polymorphisms of the human C3d/Epstein-Barr virus receptor. J Biol Chem 264:2118-25 (1989) PMID:2563370
  Prodinger WM. Complement receptor type two (CR2,CR21): a target for influencing the humoral immune response and antigen-trapping. Immunol Res 20:187-94 (1999) doi:10.1007/BF02790402
  Barel M et al. Binding sites of the Epstein-Barr virus and C3d receptor (CR2, CD21) for its three intracellular ligands, the p53 anti-oncoprotein, the p68 calcium binding protein and the nuclear p120 ribonucleoprotein. Mol Immunol 32:389-97 (1995) PMID:7753047
